all-trans-decaprenyl diphosphate biosynthesis

Organism: Homo sapiens
Source: HumanCyc (Pathway Commons 12) PWY-5806

In this pathway multiple units of isopentenyl diphosphate (IPP) undergo a series of polymerizations to form a polyisoprenoid chain. The sequential addition of isoprenyl units to (2E,6E)-farnesyl diphosphate is performed by polyprenyl diphosphate synthase enzymes cplx-7582. Additional isoprenoid units are added to a maximal length that is determined by the specific enzyme. Once completed, the polyprenyl chain is incorporated into other molecules, such as quinones. The enzyme that attaches the polyprenyl chain to the quinone precursor molecule does not have a preference towards a particular length. Thus, the length of the polyprenyl chain in the mature quinone molecule is determined by the predominant polyprenyl diphosphate synthase enzyme.

Steps:

(1) (2E,6E)-farnesyl diphosphate + 7 isopentenyl diphosphate = all-trans-decaprenyl diphosphate + 7 diphosphate
7 isopentenyl diphosphate + (2E,6E)-farnesyl diphosphate → 7 diphosphate + all-trans-decaprenyl diphosphate
Takes place in: cytosol
Enzyme or catalyst: decaprenyl diphosphate synthase (EC 2.5.1.91)
Where:
  decaprenyl diphosphate synthase = complex of 2 TPT (PDSS1), 2 Decaprenyl-diphosphate synthase subunit 2 (PDSS2)
PMID: 16262699

Members (2): PDSS1, PDSS2